SEED subsystem: CBSS-393130.3.peg.129

Functional roles, each with the reactions it catalyses.

Menaquinone-cytochrome C reductase iron-sulfur subunit
  H+ [inside] + 2 Cytochrome c3+ [inside] + mql7 [inside] <=> 3 H+ [outside] + 2 Cytochrome c2+ [inside] + Menaquinone 7 [inside] (rxn10044)
Menaquinone-cytochrome c reductase, cytochrome B subunit
  H+ [inside] + 2 Cytochrome c3+ [inside] + mql7 [inside] <=> 3 H+ [outside] + 2 Cytochrome c2+ [inside] + Menaquinone 7 [inside] (rxn10044)

Class: Clustering-based subsystems > Related to Menaquinone-cytochrome C reductase  